Organism: Homo sapiens
Source: DisGeNet, disease

Members (6):
COMT, DAOA, HP, IL1RN, MTHFR, SLC6A4

Category: Affective Disorders, Psychotic